Possible Drosophila melanogaster genes, matched automatically to the figure's text: Pvr, wg, egr, wgn, grnd, fz, Rac1, msn, Traf4, dsh, Traf6, Tak1, Mekk1, Ask1, Cka, kay, puc, Jra

Caption: The Drosophila JNK pathway. The core signaling module is comprised of a JNKK: Hemipterous, JNK: Basket, Jun: Jun related antigen, and Fos: Kayak (Kay). Upstream JNKKKs and further upstream inputs diversify, and lend specificity to the signaling pathway. Other pathway members include: Wengen (Wgn), Grindelwald (Grnd), PDGF- and VEGF-related factor (PVF), PDGF- and VEGF-receptor related (PVR), Wingless (Wg), Frizzled (Fz), TNF-receptor-associated factor 4 (Traf4), TNF-receptor-associated factor 6 (Traf6), Misshapen (Msn), Dishevelled (Dsh), TGF-β activated kinase 1 (Tak1), and Apoptotic signal-regulating kinase 1 (Ask1).
Paper: Jun N-terminal kinase signaling makes a face. Deborah A. Hursh, et al. Fly (Austin). 2016 Oct-Dec;10(4):195-203. PMC5036929, F2
Pathway figure: Drosophila JNK pathway
